Fatty acid synthesis is a cyclical process that utilizes a unique multifunctional enzyme complex
Neuronal Lipid Metabolism: Multiple Pathways Driving Functional Outcomes in Health and Disease. Timothy J. Tracey, et al. Front Mol Neurosci. 2018;11:10. PMC5787076, F2

Fatty acid synthesis is a cyclical process that utilizes a unique multifunctional enzyme complex. Glucose is metabolized to acetyl CoA through the standard glucose metabolic pathway. Acetyl CoA is then carboxylated by acetyl CoA carboxylase (ACC) to form malonyl CoA. This carboxylation step is the rate limiting process in fatty acid synthesis. Malonyl CoA and unreacted acetyl CoA undergo transacylation to form malonyl ACP and acetyl ACP respectively. These intermediates enter fatty acid synthase (FAS), where four reactions take place; condensation, reduction, dehydration, and a second reduction. The four reactions add two carbons to the original carbon chain—in this case malonyl ACP. In humans, this cycle is typically repeated six more times, using the product from the end of the cycle as the input molecules for the next cycle, producing palmitoyl ACP; a 16 carbon product. A thioesterase enzyme then terminates the carbon chain at the thioester bond, forming palmitic acid.

Text mining of the figure suggests these Homo sapiens genes: NDUFAB1
